MYOC (Homo sapiens): relations recorded in Comparative Toxicogenomics Database
Pathway Commons computed the links between genes from records about chemicals. Many just mean that two genes share a chemical or a treatment in the cited papers.

MYOC is affected by CGP 52608 [PMID 28238834]; Zinc deficiency [PMID 18356318]; aflatoxin B1 [PMID 27153756]; aristolochic acid A [PMID 33212167]; arsenite(3-) [PMID 23974009]; benzo[a]pyrene [PMID 27901495]; dexamethasone [PMID 19064852]; nickel atom [PMID 25583101].
MYOC is in a complex with RORA.